Organism: Saccharomyces cerevisiae S288C
EC: 3.1.1.31
Location: Cytoplasm. Nucleus
General function: Involved in 6-phosphogluconolactonase activity
Specific function: Hydrolysis of 6-phosphogluconolactone to 6- phosphogluconate

## Reactions
water + 6-Phosphonoglucono-D-lactone => 6-Phosphogluconic acid + hydron

## Pathways
Pentose phosphate pathway (ec00030)

## Metabolites
6-Phosphonoglucono-D-lactone; 6-Phosphogluconic acid; hydron; water

## Gene Ontology
Function: 6-phosphogluconolactonase activity; catalytic activity; hydrolase activity; hydrolase activity, acting on ester bonds; carboxylesterase activity
Process: metabolic process; primary metabolic process; carbohydrate metabolic process; small molecule metabolic process; alcohol metabolic process; monosaccharide metabolic process; hexose metabolic process; glucose metabolic process; glucose catabolic process; pentose-phosphate shunt

## References
PMID 9133742, PMID 9169869, PMID 14562095, PMID 14562106, PMID 15454531

Protein: 6-phosphogluconolactonase 4 (SOL4, YGR248W, UniProt P53315); also called 6PGL